1-(9Z-octadecenoyl)-2-(9Z,12Z,15Z-octadecatrienoyl)-sn-glycero-3-phosphocholine (cpd25042) in ModelSEED biochemistry

formula C44H80NO8P, charge 0, mass 781.0; SMILES CC/C=C\C/C=C\C/C=C\CCCCCCCC(=O)O[C@H](COC(=O)CCCCCCC/C=C\CCCCCCCC)COP(=O)([O-])OCC[N+](C)(C)C; InChIKey FVQGNFUBHWGFCY-HJOYQDMMSA-N

Synonyms: (2R)-2-{[(9Z,12Z,15Z)-octadeca-9,12,15-trienoyl]oxy}-3-{[(9Z)-octadec-9-enoyl]oxy}propyl 2-(trimethylazaniumyl)ethyl phosphate; 1-(9Z-octadecaenoyl)-2-(9Z,12Z,15Z-octadecatrienoyl)-sn-glycero-3-phosphocholine; 1-18:1-2-18:3-phosphatidylcholine; 1-Oleoyl-2-alpha-linolenoyl-sn-glycero-3-phosphocholine; 1-oleoyl-2-alpha-linolenoyl-phosphatidylcholine; 18:1-18:3-PC; GPCho(18:1/18:3); GPCho(18:1n9/18:3n3)

MetaCyc CPD-8092; ChEBI 86133

Formed in:
- H2O [inside] + ATP [inside] + 1-(9Z-octadecenoyl)-2-(9Z,12Z,15Z-octadecatrienoyl)-sn-glycero-3-phosphocholine [inside] => ADP [inside] + Phosphate [inside] + H+ [inside] + 1-(9Z-octadecenoyl)-2-(9Z,12Z,15Z-octadecatrienoyl)-sn-glycero-3-phosphocholine [outside] (rxn18219, EC 3.6.3.1)
- 1-(9Z-octadecenoyl)-2-(9Z,12Z-octadecadienoyl)-sn-glycero-3-phosphocholine <=> 2 H+ + 1-(9Z-octadecenoyl)-2-(9Z,12Z,15Z-octadecatrienoyl)-sn-glycero-3-phosphocholine (rxn22854, EC 1.14.99.-)
- O2 + 2 H+ + 1-(9Z-octadecenoyl)-2-(9Z,12Z-octadecadienoyl)-sn-glycero-3-phosphocholine + 2 FERROCYTOCHROME-B5 <=> 2 H2O + 1-(9Z-octadecenoyl)-2-(9Z,12Z,15Z-octadecatrienoyl)-sn-glycero-3-phosphocholine + 2 FERRICYTOCHROME-B5 (rxn43816)
- 1-Oleoylglycerophosphocholine + alpha-Linolenoyl-CoA <=> CoA + 1-(9Z-octadecenoyl)-2-(9Z,12Z,15Z-octadecatrienoyl)-sn-glycero-3-phosphocholine (rxn54090)
Consumed in:
- 1-(9Z-octadecenoyl)-2-(9Z,12Z,15Z-octadecatrienoyl)-sn-glycero-3-phosphocholine <=> 2 H+ + 1-(9Z,12Z-octadecadienoyl)-2-(9Z,12Z,15Z-octadecatrienoyl)-sn-glycero-3-phosphocholine (rxn22855, EC 1.14.99.-)
- O2 + 2 H+ + 1-(9Z-octadecenoyl)-2-(9Z,12Z,15Z-octadecatrienoyl)-sn-glycero-3-phosphocholine + 2 FERROCYTOCHROME-B5 <=> 2 H2O + 1-(9Z,12Z-octadecadienoyl)-2-(9Z,12Z,15Z-octadecatrienoyl)-sn-glycero-3-phosphocholine + 2 FERRICYTOCHROME-B5 (rxn47544)